COPS6 (Homo sapiens): relations recorded in Comparative Toxicogenomics Database
This database curates links between chemicals and genes. Its gene-to-gene pairs are inferred by rule, often only because both genes are linked to the same chemical, so the cited papers may not show a direct effect.

COPS6 has its expression controlled by FGF2 [PMID 37664457].
COPS6 has its state changed by AQP7 [PMID 11972053, 32406909]; AQP9 [PMID 11972053, 19341753, 32406909]; AS3MT [PMID 28537708, 32406909]; CTSL [PMID 23968587, 32406909]; GSTO1 [PMID 16930657, 32406909]; PNP [PMID 12928150, 19248796, 32406909]; SLCO1B1 [PMID 16479312, 32406909].
COPS6 is affected by Arsenic Trioxide [PMID 25419056]; Vitamin E [PMID 19244175]; aristolochic acid A [PMID 33212167]; arsenite(3-) [PMID 32406909]; bisphenol A [PMID 37567409]; cadmium atom [PMID 35301059]; cobalt dichloride [PMID 19320972, 19376846]; copper(II) sulfate [PMID 19549813]; ivermectin [PMID 32959892]; methylmercury chloride [PMID 28001369]; tert-butyl hydroperoxide [PMID 15336504]; urethane [PMID 28818685]; valproic acid [PMID 23179753, 25979313].
COPS6 is in a complex with G3BP1.